Reaction: CENTA + H2O = Substituted beta-amino acid
Not balanced or not checked.
Compounds:
- CENTA (MNXM167405; sabiorkM:27212), C21H17N3O8S3, charge 0, SMILES O=C(O)C1=C([N+](=O)[O-])C=CC(SCC2=C(C(=O)O)N3C(=O)[C@@H](N=C(O)CC4=CC=CS4)[C@H]3SC2)=C1
- H2O (WATER; mnx:WATER), H2O, charge 0, SMILES [H]O[H]
- Substituted beta-amino acid (MNXM740674; sabiorkM:6865)

The same reaction in each source database:
- SABIO-RK: H2O + CENTA = Substituted beta-amino acid

Names: beta-lactamase
EC numbers: 3.5.2.6 (beta-lactamase)
Source identifiers: SABIO-RK 11945
MetaNetX MNXR130938
